alpha,alpha-trehalose-phosphate synthase (ADP-forming)
EC 2.4.1.347
Class: Transferases > Glycosyltransferases > Hexosyltransferases
Systematic name: ADP-alpha-D-glucose:D-glucose-6-phosphate 1-alpha-D-glucosyltransferase (configuration-retaining)
Also called: otsA (gene name); ADP-glucose---glucose-phosphate glucosyltransferase

Reaction
  ADP-alpha-D-glucose + D-glucose 6-phosphate = ADP + alpha,alpha-trehalose 6-phosphate

Reactions in KEGG
  ADP-glucose + D-Glucose 6-phosphate <=> ADP + alpha,alpha'-Trehalose 6-phosphate (R11783)

Substrates
  ADP-alpha-D-glucose; D-glucose 6-phosphate

Products
  ADP; alpha,alpha'-trehalose 6-phosphate

Comment
  The enzyme has been reported from the yeast Saccharomyces cerevisiae and from mycobacteria. The enzyme from Mycobacterium tuberculosis can also use UDP-alpha-D-glucose, but the activity with ADP-alpha-D-glucose, which is considered the main substrate in vivo, is higher.

Orthologs
  trehalose 6-phosphate synthase (otsA, K00697): budding yeast TPS1; E. coli otsA

History
  EC 2.4.1.347 created 2017

References
  Ferreira JC et al. Trehalose accumulation in mutants of Saccharomyces cerevisiae deleted in the UDPG-dependent trehalose synthase-phosphatase complex. Biochim Biophys Acta 1335:40-50 (1997) PMID:9133641
  Pan YT et al. Trehalose-phosphate synthase of Mycobacterium tuberculosis. Cloning, expression and properties of the recombinant enzyme. Eur J Biochem 269:6091-100 (2002) PMID:12473104
  Asencion Diez MD et al. Allosteric regulation of the partitioning of glucose-1-phosphate between glycogen and trehalose biosynthesis in Mycobacterium tuberculosis. Biochim Biophys Acta 1850:13-21 (2015) PMID:25277548
